microRNA: hsa-miR-587
Species: Homo sapiens
Database: DIANA-TarBase

Experimentally supported targets (133):
SLFN11, XPO6, CCN2, PRKD3, GOLGA4, MCL1, BRMS1L, USP9X, ATAD2, CD164, UBXN4, DST, NAMPT, UAP1, DHX9, ARHGAP17, FMNL2, ADNP, ACTN1, ZNF791, NDUFS1, RAB32, ITPRID2, FGF5, TOP2B,
CSK, STAU1, MYOF, AGPS, YTHDF3, PDIA3, HSP90AB1, TIMP2, PUM2, PSMA4, SLC39A14, PEX13, PDE4DIP, MED12, MSH6, ASPM, TNFRSF21, POFUT1, ZBTB38, EIF3A, SEC23A, SAAL1, PALM2AKAP2, GALNT2, TXNRD1,
PGM3, HIPK3, XRCC5, USP10, DDX17, IPO9, WDR36, EIF5B, MBNL1, ZNF451, NFAT5, UTRN, PSMB2, RO60, ZMYM4, FSTL1, AQR, ALS2, STC2, PBXIP1, PARK7, PTPN4, PPP2CA, SDCBP, HNRNPF,
ZNF148, PKM, NAB1, HIF1A, HAS2, RNF11, NCOA3, RHOBTB3, ZNF644, NSUN2, PIP4K2B, SSR1, RNF216, IL1B, CXCL8, AGO2, FGF2, PTPN1, UGP2, GART, PALB2, PYGL, MAP4, CUL4B, VAPB,
G3BP2, ZFX, REEP5, HAPSTR1, RIF1, FTL, BNIP2, SLIT2, GRB10, KDELR2, SURF4, NEDD1, BABAM2, SKIC8, CAPRIN1, ZMYM1, PAFAH1B2, TBCB, CCL2, PIK3R1, RNF169, FOSL2, SPEN, DAG1, CNBP,
DICER1, FRS2, ASNS, SLC7A11, CKAP4, EXTL3, THBS1, DKK1
